Pathway: dTTP biosynthesis
Organism: Listeria monocytogenes serotype 4b (strain CLIP80459)

Class: Pyrimidine metabolism

Member: Thymidylate synthase, gene thyA (Lm4b_01891), UniProt C1KWH4, EC 2.1.1.45
  dUMP + (6R)-5,10-methylene-5,6,7,8-tetrahydrofolate = 7,8-dihydrofolate + dTMP [RHEA:12104]
  Location: Cytoplasm
  Evidence for the pathway: by sequence model
